glycine biosynthesis IV (MetaCyc pathway)

1 reaction in ModelSEED biochemistry, ordered through shared intermediates.

1. L-Threonine <=> Glycine + Acetaldehyde
  L-threonine acetaldehyde-lyase (glycine-forming), rxn00541; EC 4.1.2.5; dG'0 2.5 +/- 0.0 kcal/mol (openTECR)

Classes: Glycine Biosynthesis; L-threonine Degradation; Proteinogenic Amino Acid Biosynthesis; Amino Acid Biosynthesis; Proteinogenic Amino Acid Degradation; Amino Acid Degradation; Degradation/Utilization/Assimilation

Contained in: L-threonine degradation IV; superpathway of L-threonine metabolism